RHEA:49064: calcidiol 1-monooxygenase

Enzyme classification: EC 1.14.15.18, calcidiol 1-monooxygenase
Equation: secalciferol + 2 reduced [adrenodoxin] + O2 + 2 H(+) = calcitetrol + 2 oxidized [adrenodoxin] + H2O
Participants:
- secalciferol [(24R)-24,25-dihydroxycalciol]: CHEBI:28818; formula C27H44O3, charge 0; SMILES C=C1CC[C@H](O)C/C1=C/C=C1\CCC[C@]2(C)[C@@H]([C@H](C)CC[C@@H](O)C(C)(C)O)CC[C@@H]12
- O2 [dioxygen]: CHEBI:15379; formula O2, charge 0; SMILES O=O
- 2 x reduced [adrenodoxin]: GENERIC:9998; reactive part [2Fe-2S](1+) (CHEBI:33738)
- 2 x H(+) [hydron]: CHEBI:15378; formula H, charge 1; SMILES [H+]
- calcitetrol: CHEBI:47799; formula C27H44O4, charge 0; SMILES C=C1/C(=C\C=C2/CCC[C@]3(C)[C@@H]([C@H](C)CC[C@@H](O)C(C)(C)O)CC[C@@H]23)C[C@@H](O)C[C@@H]1O
- H2O [water]: CHEBI:15377; formula H2O, charge 0; SMILES O
- 2 x oxidized [adrenodoxin]: GENERIC:9999; reactive part [2Fe-2S](2+) (CHEBI:33737)
Reaction SMILES (left to right): [H][C@@]12CC[C@]([H])([C@H](C)CC[C@@H](O)C(C)(C)O)[C@@]1(C)CCC/C2=C\C=C1\C[C@@H](O)CCC1=C.S1[Fe]S[Fe+]1.S1[Fe]S[Fe+]1.O=O.[H+].[H+]>>[H][C@@]12CC[C@]([H])([C@H](C)CC[C@@H](O)C(C)(C)O)[C@@]1(C)CCC/C2=C\C=C1\C[C@@H](O)C[C@H](O)C1=C.S1[Fe+]S[Fe+]1.S1[Fe+]S[Fe+]1.[H]O[H]
Status: approved, chemically balanced.
Gene Ontology function: GO:0062185 secalciferol 1-monooxygenase activity
Cross-references: MetaCyc RXN-18233; KEGG R11324

Enzymes curated in Swiss-Prot (3 proteins, 3 organisms):
- Homo sapiens (Human): CYP27B1, 25-hydroxyvitamin D-1 alpha hydroxylase, mitochondrial (O15528; physiological direction left-to-right; experimental; PMID:10518789)
- Mus musculus (Mouse): Cyp27b1, 25-hydroxyvitamin D-1 alpha hydroxylase, mitochondrial (O35084; physiological direction left-to-right; experimental; PMID:10092858)
- Rattus norvegicus (Rat): Cyp27b1, 25-hydroxyvitamin D-1 alpha hydroxylase, mitochondrial (O35132; by similarity)

Literature: PMID:10092858, PMID:10518789, PMID:22862690
